Automatic matches of the figure's words to Homo sapiens gene names (unchecked): ADH1C, ADH5, ADH7, ADH1A, ADH1B, JUND, FOSL1, ADH4, ADH6, JUN, JUNB, FOSL2, ADHFE1, FOSB, CYP2E1, FOS

Caption: Various mechanisms by which alcohol may affect carcinogenesis. Ethanol is oxidized to acetaldehyde by ADH, which acts as a carcinogen and binds to DNA. This metabolism is modified by polymorphisms or mutations in the genes encoding metabolizing enzymes. Acetaldehyde can form hybrid-adducts with reactive residues (e.g., malondialdehyde adduct) acting on proteins, mediating lipid peroxidation and nucleic acid oxidation. Excessive alcohol consumption leads to the induction of CYP2E1 pathway and may indirectly contribute to acetaldehyde development and ROS production. Excessive alcohol enhances catabolism of retinoic acid by alcohol-induced CYP2E1. The interaction of retinoids with different signaling pathways, including estrogen signaling, may favor proliferation and malignant transformation of pre-cancerous cells. Chronic ethanol intake is also associated with the failure of immune surveillance of tumor cells.
Paper: Alcohol and Cancer: Mechanisms and Therapies. Anuradha Ratna, et al. Biomolecules. 2017 Sep;7(3):61. PMC5618242, F2
Pathway figure: Various mechanisms by which alcohol may affect carcinogenesis
